Pathway: L-isoleucine biosynthesis
Organism: Rhizobium johnstonii (strain DSM 114642 / LMG 32736 / 3841) (Rhizobium leguminosarum bv. viciae)

Class: Amino-acid biosynthesis

Sub-pathway: L-isoleucine from 2-oxobutanoate
Step 2 of 4: Ketol-acid reductoisomerase (NADP(+)), gene ilvC (RL3205), UniProt Q1MED4, EC 1.1.1.86
  (2R)-2,3-dihydroxy-3-methylbutanoate + NADP(+) = (2S)-2-acetolactate + NADPH + H(+) [RHEA:22068]
  (2R,3R)-2,3-dihydroxy-3-methylpentanoate + NADP(+) = (S)-2-ethyl-2-hydroxy-3-oxobutanoate + NADPH + H(+) [RHEA:13493]
  Cofactors: Mg(2+)
  Evidence for the pathway: by sequence model
Step 3 of 4: Dihydroxy-acid dehydratase, gene ilvD (RL1803), UniProt Q1MIB2, EC 4.2.1.9
  (2R)-2,3-dihydroxy-3-methylbutanoate => 3-methyl-2-oxobutanoate + H2O [RHEA:24809]
  (2R,3R)-2,3-dihydroxy-3-methylpentanoate => (S)-3-methyl-2-oxopentanoate + H2O [RHEA:27694]
  Cofactors: [2Fe-2S] cluster, Mg(2+)
  Evidence for the pathway: by sequence model
